SLC8B1 (solute carrier family 8 member B1)
Homo sapiens, PhosphoSitePlus regulatory sites

Protein type: Calcium-binding; Endoplasmic reticulum; Membrane protein, integral; Membrane protein, multi-pass; Transporter; Transporter, SLC family
UniProt: Q6J4K2

Modified sites with a known effect (1):
- S258 phosphorylation: YQRQRRGsLFCPMPV | function: activity, induced | PMID 36476859
